Mechanisms underlying the late-phase of CF elimination
Synapse elimination in the developing cerebellum. Kouichi Hashimoto, et al. Cell Mol Life Sci. 2013;70(24):4667-4680. PMC3830199, F3

Mechanisms underlying the late-phase of CF elimination. The late-phase is dependent on heterosynaptic interactions between CF and PF synapses and between CF and BC synapses. (1) Neural activity along the MF-GC-PF pathway activates mGluR1 and downstream signaling cascades at PF-PC spines. (2) Stabilization of PF-PC synapses on spines of distal dendrites of PCs restrict the innervation sites of CFs to proximal dendrites. (3) BC terminals on the PC soma suppress the Ca2+ influx through activation of VDCCs. (4) BDNF-TrkB signaling might promote the maturation of GABAergic neurons and/or regression or maintenance of CF synapses. Modified from Kano et al. []
